Pathway figure: Organogenesis relies on SoxC transcription factors for the survival of neural and mesenchymal progenitors
Paper: Organogenesis relies on SoxC transcription factors for the survival of neural and mesenchymal progenitors. Pallavi Bhattaram, et al. Nat Commun. 2010 Apr 12;1(1):1-12. PMC2892298, F8
Possible Homo sapiens genes, matched automatically to the figure's text: SOX4, SOX11, SOX12, TEAD2
Possible Mus musculus genes, matched automatically to the figure's text: Sox4, Sox11, Sox12, Tead2

Caption: Organogenesis starts as pluripotent embryonic stem cells develop into multipotent neural and mesenchymal cells. These progenitor cells are important for embryo growth and organogenesis through their ability to self-renew and give rise to many different cell types. This study demonstrated that SoxC proteins—Sox4, Sox11 and Sox12—have a primary role in ensuring the survival of these cells. They directly activate the gene for Tead2, a transcriptional mediator of the Hippo signalling pathway that is capable of mediating at least some of their cell survival functions. It is likely, however, that they also fulfil some of their functions through the activation of other genes that remain to be uncovered.
